Regulon: ModE regulon
Species: Enterobacter sp. 638
Database: RegPrecise 3
Biological process: Molybdopterin biosynthesis; Molybdenum homeostasis
Effector: Molybdate
Regulator family: ModE
Regulator locus tag: Ent638_1252
Regulog: ModE - Enterobacteriales
Regulator type: Transcription factor
Regulation mode: repressor (activator)
Size: 14 genes in 5 operons
Method: comparative genomics reconstruction; positions are relative to the first gene's start codon

Regulated operons:
- yghW. Site: CGCTGTATAATTTATTATATATCG at -39 (score 6.4). Genes: yghW (Ent638_3406): hypothetical protein.
- ECA3096-ECA3093. Site: CGTTATATAATAATTTTCATAACG at -39 (score 6.1). Genes: ECA3096 (Ent638_3396): putative ABC-transporter periplasmic-binding component; ECA3093 (Ent638_3395): putative ABC-transporter, molybdenum-binding periplasmic protein.
- moaA-moaB-moaC-moaD-moaE. Site: CGCTATGTATAGAATTATACAGCG at -172 (score 6.1). Genes: moaA (Ent638_1273): Molybdenum cofactor biosynthesis protein MoaA; moaB (Ent638_1274): Molybdenum cofactor biosynthesis protein MoaB; moaC (Ent638_1275): Molybdenum cofactor biosynthesis protein MoaC; moaD (Ent638_1276): Molybdenum cofactor biosynthesis protein MoaD; moaE (Ent638_1277): Molybdenum cofactor biosynthesis protein MoaE.
- modA-modB-modC. Site: CGTTATATTTATTTGTATATAACG at -43 (score 6.6). Genes: modA (Ent638_1254): Molybdenum ABC transporter, periplasmic molybdenum-binding protein ModA (TC 3.A.1.8.1); modB (Ent638_1255): Molybdenum transport system permease protein ModB (TC 3.A.1.8.1); modC (Ent638_1256): Molybdenum transport ATP-binding protein ModC (TC 3.A.1.8.1).
- dmsA-dmsB-dmsC. Site: CTCTATATAAAAAACTATATAGCG at -67 (score 6.4). Genes: dmsA (Ent638_1418): Anaerobic dimethyl sulfoxide reductase chain A (EC 1.8.99.-); dmsB (Ent638_1419): Anaerobic dimethyl sulfoxide reductase chain B (EC 1.8.99.-); dmsC (Ent638_1420): Anaerobic dimethyl sulfoxide reductase chain C (EC 1.8.99.-).
